# phosphatase RapA inhibitor
KEGG ortholog K06352
Symbol: phrA

Pathways:
* Quorum sensing (map02024)

Genes in model organisms:
* Bacillus subtilis subsp. subtilis 168: phrA

References:
* Diaz AR et al. Bacillus subtilis RapA phosphatase domain interaction with its substrate, phosphorylated Spo0F, and its inhibitor, the PhrA peptide. J Bacteriol 194:1378-88 (2012) PMID:22267516
